Network: ACH-CHRN-JAK-STAT signaling pathway
KEGG network element N01340, Homo sapiens
Type: Reference

Definition
ACh -> CHRNA7 -> JAK2 -> STAT3

Steps
(1) ACh (Acetylcholine) activates CHRNA7.
(2) CHRNA7 activates JAK2.
(3) JAK2 activates STAT3.

Metabolites
* Acetylcholine (C01996)

Genes
* CHRNA7; cholinergic receptor nicotinic alpha 7 subunit (GeneID 1139)
* JAK2; Janus kinase 2 (GeneID 3717)
* STAT3; signal transducer and activator of transcription 3 (GeneID 6774)

Network maps
* JAK-STAT signaling (cancer) (nt06219)

References
* Arredondo J et al. Receptor-mediated tobacco toxicity: cooperation of the Ras/Raf-1/MEK1/ERK and JAK-2/STAT-3 pathways downstream of alpha7 nicotinic receptor in oral keratinocytes. FASEB J 20:2093-101 (2006) PMID:17012261
